Organism: Homo sapiens
Source: TCDB, family

Members (3):
1. PARL, RHBDD1, RHBDD2

Category: Rhomboid Protease (Rhomboid)